PdxQ - Mycobacteriaceae
Mycobacteriaceae, RegPrecise 3

Biological process: Pyridoxine/pyridoxal homeostasis; Metabolite transport
Effector: Pyridoxal-5-phosphate
Regulator family: GntR/MocR
Regulator type: Transcription factor
Genomes: Mycobacterium smegmatis str. MC2 155 (2 genes); Mycobacterium abscessus ATCC 19977 (2 genes)
Most common sites: AGCGCTACTCT-(15)-ACGATAGCACC, GGTGCTATCGT-(15)-AGAGTAGCGCT, ACTGCTACCAT-(15)-ATAGTAGCGCT, AGCGCTACTAT-(15)-ATGGTAGCAGT

Regulated gene orthologs, most conserved first:
- pdxQ (Transcriptional regulator, GntR/MocR family): 2 of 2 genomes (MSMEG_0426, MAB_0810c)
- PF00892 (Permease of the drug/metabolite transporter (DMT) superfamily): 2 of 2 genomes (MSMEG_0425, MAB_0811)
